Reaction: NADP+ + 1,5-Anhydro-D-glucitol <-> H+ + NADPH + 1,5-Anhydro-D-fructose (SABIO-RK)